Organism: Homo sapiens

Regulation collected from pathway and interaction resources:
- HNF1A (Hepatocyte nuclear factor 1-alpha) induces transcription of [this gene product] [ARACNe-GTEx, DoRothEA-A, GEREDB, ORegAnno, DoRothEA confidence A; PMID 12586826, 17881540]
- AR (Androgen receptor) regulates transcription of [this gene product] [HTRIdb; PMID 20610535]
- FOXP3 (Forkhead box protein P3) regulates transcription of [this gene product] [HTRIdb; PMID 20554955]
- Binding partners, no direction known: ABL1 [DOMINO, SPIKE; PMID 17474147]

Intercellular roles and location: intracellular, peripheral, transmembrane, transmembrane predicted

Target: MIA2
Identifier: Q96PC5
Protein name: Melanoma inhibitory activity protein 2